Relations of Homo sapiens HMGN2P11 in Comparative Toxicogenomics Database, through Pathway Commons

HMGN2P11 is affected by cadmium dichloride [PMID 26472689].